Molecular Basis of Rare Diseases Associated to the Maturation of Mitochondrial [4Fe-4S]-Containing Proteins
Molecular Basis of Rare Diseases Associated to the Maturation of Mitochondrial [4Fe-4S]-Containing Proteins. Francesca Camponeschi, et al. Biomolecules. 2022 Jul;12(7):1009. PMC9313013, F1

The three steps of the mitochondrial iron–sulfur cluster assembly machinery required to mature mitochondrial [4Fe-4S] target proteins. In the first step, a [2Fe-2S] cluster is assembled de novo on the scaffold protein ISCU2. The biosynthesis involves six additional ISC proteins including the cysteine desulfurase complex NFS1-ISD11-ACP1 as a sulfur donor, frataxin (FXN), and the electron (e−) transfer chain from NADPH via ferredoxin reductase (FDXR) to ferredoxin FDX2. Only one half of the symmetric core ISC complex is depicted. In the second step, a dedicated chaperone system (HSPA9, HSC20, and GRPLE1/2) facilitates the transfer of the [2Fe-2S] cluster from the ISCU2 scaffold to the monothiol glutaredoxin GLRX5, which binds the cluster in glutathione (GS)-dependent fashion. A secondary route (indicated by dashed arrows) involves BOLA3, which forms an apo complex with GLRX5 able to receive a [2Fe-2S] cluster from ISCU2 to form the homodimeric [2Fe-2S] GLRX5 complex; or, alternatively, the latter complex can be formed via the interaction of BOLA3 with the homodimeric [2Fe-2S] GLRX5 complex. The third step involves [4Fe-4S] cluster synthesis and apoprotein insertion. GLRX5 delivers its [2Fe-2S] cluster to three late-acting ISC proteins (ISCA1, ISCA2, and IBA57) for [4Fe-4S] cluster biosynthesis, which additionally requires the ferredoxin FDX2 electron transfer chain. Subsequently, the newly formed [4Fe-4S] cluster is delivered to recipient apoproteins by dedicated Fe-S-targeting proteins (e.g., NFU1, IND1 directly binding the [4Fe-4S] cluster) via parallel pathways. The major role of BOLA3 protein is in lipoyl synthase (LIAS) maturation. BOLA3 might be involved in such function via an alternative pathway, which consists on the [2Fe-2S] cluster donation from [2Fe-2S] GLRX5-BOLA3 complex to apo NFU1 to assemble a [4Fe-4S] cluster on NFU1 thanks to the delivery of two electrons, whose physiological source needs, however, to be identified.

Possible Homo sapiens genes, matched automatically to the figure's text: FDXR, FDX2, FXN, NFS1, HSPA9, GRPEL1, GRPEL2, GLRX5, BOLA3, NFU1, ISCA1, IBA57, LIAS
